allantoin degradation to glyoxylate I

Source: MetaCyc pathway diagram

Identifier: PWY-5694

Processes:
1. (S)-(+)-allantoin + H2O => H+ + allantoate
   catalysed by: allantoinase [peroxisome]; allantoinase; AllB (needs or is activated by Co2+, Zn2+) (inhibited by L-dithiothreitol, Cu2+)
2. allantoate + H2O => urea + (S)-ureidoglycolate
   catalysed by: PuuF (inhibited by (S)-ureidoglycolate, Hg2+, Cu2+); allantoicase (needs or is activated by urea-1-carboxylate); allantoicase (needs or is activated by Mn2+) (inhibited by glyoxylate)
3. (S)-ureidoglycolate => urea + glyoxylate
   catalysed by: ureidoglycolate urea-lyase; AllA; ureidoglycolate urea-lyase [membrane]; ureidoglycolate lyase (needs or is activated by asn, Mn2+)
